dTDP 1-ester with (6R)-5,6-dihydro-4-hydroxy-6-methyl-5-oxo-2H-pyran (cpd08727) in ModelSEED biochemistry

formula C16H20N2O14P2, charge -2, mass 525.0; SMILES Cc1cn([C@H]2C[C@H](O)[C@@H](COP(=O)([O-])OP(=O)([O-])O[C@@H]3CC(=O)C(=O)[C@@H](C)O3)O2)c(=O)[nH]c1=O; InChIKey FHKRUUVTZNTHKJ-NJIBTWPXSA-L

Synonyms: dTDP-(2R,6S)-6-hydroxy-2-methyl-3-oxo-3,6-dihydro-2H-pyran-4-olate; dTDP-2,6-dideoxy-D-glycero-hex-2-enos-4-ulose

KEGG C11930; MetaCyc CPD-13380

Formed in:
- dTDP-4-oxo-6-deoxy-D-glucose => H2O + dTDP 1-ester with (6R)-5,6-dihydro-4-hydroxy-6-methyl-5-oxo-2H-pyran (rxn04290, EC 4.2.1.-)
- Maltol => dTDP 1-ester with (6R)-5,6-dihydro-4-hydroxy-6-methyl-5-oxo-2H-pyran (rxn04305)
- dTDP-3-oxo-2,6-dideoxy-D-glucose => 2 H+ + dTDP 1-ester with (6R)-5,6-dihydro-4-hydroxy-6-methyl-5-oxo-2H-pyran (rxn15868)
- dTDP-4-oxo-2,6-dideoxy-alpha-D-glucose + NAD-P-OR-NOP <=> H+ + dTDP 1-ester with (6R)-5,6-dihydro-4-hydroxy-6-methyl-5-oxo-2H-pyran + NADH-P-OR-NOP (rxn22871, EC 1.17.1.-)
- dTDP-4-dehydro-2,6-dideoxy-alpha-D-allose + NAD-P-OR-NOP <=> H+ + dTDP 1-ester with (6R)-5,6-dihydro-4-hydroxy-6-methyl-5-oxo-2H-pyran + NADH-P-OR-NOP (rxn23261, EC 1.17.1.-)
- NAD + dTDP-4-oxo-2,6-dideoxy-alpha-D-glucose <=> NADH + H+ + dTDP 1-ester with (6R)-5,6-dihydro-4-hydroxy-6-methyl-5-oxo-2H-pyran (rxn37161, EC 1.17.1.-)
- NADP + dTDP-4-dehydro-2,6-dideoxy-alpha-D-allose <=> NADPH + H+ + dTDP 1-ester with (6R)-5,6-dihydro-4-hydroxy-6-methyl-5-oxo-2H-pyran (rxn37170, EC 1.17.1.-)
- NAD + dTDP-4-dehydro-2,6-dideoxy-alpha-D-allose <=> NADH + H+ + dTDP 1-ester with (6R)-5,6-dihydro-4-hydroxy-6-methyl-5-oxo-2H-pyran (rxn37171, EC 1.17.1.-)
Consumed in:
- NADPH + H+ + dTDP 1-ester with (6R)-5,6-dihydro-4-hydroxy-6-methyl-5-oxo-2H-pyran <=> NADP + dTDP-4-oxo-2,6-dideoxy-D-allose (rxn04291)
- NADPH + H+ + dTDP 1-ester with (6R)-5,6-dihydro-4-hydroxy-6-methyl-5-oxo-2H-pyran <=> NADP + dTDP-4-oxo-2,6-dideoxy-D-glucose (rxn04292, EC 1.17.1.-)
- dTDP 1-ester with (6R)-5,6-dihydro-4-hydroxy-6-methyl-5-oxo-2H-pyran <=> dTDP 1-ester with (6S)-5,6-dihydro-4-hydroxy-6-methyl-5-oxo-2H-pyran (rxn04302)
- Pyridoxamine phosphate + dTDP 1-ester with (6R)-5,6-dihydro-4-hydroxy-6-methyl-5-oxo-2H-pyran <=> Pyridoxal phosphate + dTDP-3-amino-2,3,6-trideoxy-D-threo-hexopyranos-4-ulose (rxn04480)
- dTDP 1-ester with (6R)-5,6-dihydro-4-hydroxy-6-methyl-5-oxo-2H-pyran <=> dTDP-3,4-dioxo-2,6-dideoxy-D-glucose (rxn23266)
- NADPH + H+ + dTDP 1-ester with (6R)-5,6-dihydro-4-hydroxy-6-methyl-5-oxo-2H-pyran <=> NADP + dTDP-4-oxo-2,6-dideoxy-alpha-D-glucose (rxn39719)